Candidate Homo sapiens genes, from OCR of the figure and alias matching: HOTAIR, MST1, LATS1, EZH2, HOTTIP, MALAT1, TUG1, CCND1, BIRC5

Caption: Effects of six lncRNAs (HOTAIR, HOTTIP, ARSP, TUG1, MALAT1, and CDKN2B-AS1) on different steps in the Hippo signaling pathway. lncRNAs and miRNAs are within the rectangles; proteins are within the ovals; the crosses indicate the interaction of transcription factors and their complexes with the regulatory regions of genes.
Paper: LncRNAs in the Regulation of Genes and Signaling Pathways through miRNA-Mediated and Other Mechanisms in Clear Cell Renal Cell Carcinoma. Eleonora A. Braga, et al. Int J Mol Sci. 2021 Oct;22(20):11193. PMC8539140, F3
Pathway figure: LncRNAs in the Regulation of Genes and Signaling Pathways through miRNA-Mediated and Other Mechanisms in Clear Cell Renal Cell Carcinoma
